Candidate Homo sapiens genes, from OCR of the figure and alias matching: MAPK12, MAPK14, MAPK1, MAP3K1, MAPK8, MAPK13, MAPK3, MAP2K2, MAPK9, MAP2K1, MAPK10, MAPK11

Caption: The single endogenous GPCR, Ste2 is not expressed in the modified S. cerevisiae strain. A chimeric yeast Gpa1-mammalian Gαs transplant is expressed in place of endogenous Gpa1. Signaling through the endogenous MAPK pathway initiates transcriptional activation of the Fus1-lacZ reporter gene.
Paper: Frizzled receptors signal through G proteins. Andrea S. Nichols, et al. Cell Signal. ;25(6):1468-1475. PMC3640709, F1
Pathway figure: Frizzled receptors signal through G proteins
